PDE4D (Homo sapiens): relations recorded in PathBank
Pathway Commons derived these pairs by rule from the database's reactions. Any PMIDs belong to those reactions, and may not test the pair.

PDE4D catalyses a step that follows the step catalysed by ADCY1 [PMID 1427768, 1677768, 2001286, 2114169, 3104109, 6328915 and 60 more]; ADCY10 [PMID 1427768, 1677768, 2001286, 2114169, 3104109, 6328915 and 60 more].
PDE4D catalyses a step that precedes the step catalysed by ASNS; DARS1; ENPP1; EPRS1; NARS1; SEPHS2.